Glutathione
Organism: Homo sapiens

Receptors in cell-cell communication lists:
ATP7B (Copper-transporting ATPase 2): listed by MetaLinksDB; metabolite inhibition; score 786
CASR (Extracellular calcium-sensing receptor): listed by MEBOCOST; metabolite receptor; PMID 35054903
ITGB7 (Integrin beta-7): listed by MetaLinksDB; metabolite binding; score 800
PPARG (Peroxisome proliferator-activated receptor gamma): listed by MetaLinksDB; metabolite binding; score 825
PTPRG (Receptor-type tyrosine-protein phosphatase gamma): listed by MetaLinksDB; metabolite binding; score 528
PTPRZ1 (Receptor-type tyrosine-protein phosphatase zeta): listed by MetaLinksDB; metabolite binding; score 482
SLC13A3 (Na(+)/dicarboxylate cotransporter 3): listed by MEBOCOST; metabolite transporter; PMID 39442522
SLC22A6 (Solute carrier family 22 member 6): listed by MEBOCOST; metabolite transporter; PMID 39442522
SLC22A8 (Organic anion transporter 3): listed by MEBOCOST; metabolite transporter; PMID 39442522